Med31 (MGI:MGI:1914529)
Organism: Mus musculus
Type: Gene Ontology causal activity model

Annotated activities:
- Med31 acts causally upstream of or within limb development (results in development of limb) [PMID 20347762]
- Med31 acts causally upstream of or within negative regulation of fibroblast proliferation [PMID 20347762]
Other statements:
- Med31 (part of mediator complex) [PMID 20508642]